Capnocytophaga canimorsus infection
KEGG disease H01059
Category: Bacterial infectious disease

Capnocytophaga canimorsus is a fastidious, gram-negative commensal bacterium in the normal oral flora of dogs and cats. The bacterium has been isolated from humans infected by dog, or cat bites, scratches or licks. The infection presents as fulminant sepsis, endocarditis, and purulent arthritis associated with high mortality and most cases occur in immunocompromised patients.

Pathogens:
- Capnocytophaga canimorsus

Classification:
- Genome-based classification of infectious diseases > Bacterial infections > Infections caused by bacteroidetes

Comment:
- Aztronam, polymyxin, fosfomycin, trimethoprim/sulfamethoxazole and aminoglycosides are not effective against C. canimorsus.

References:
- Gaastra W and Lipman LJ. Capnocytophaga canimorsus. Vet Microbiol 140:339-46 (2010) doi:10.1016/j.vetmic.2009.01.040
- Stiegler D et al. Fatal dog bite in the absence of significant trauma: Capnocytophaga canimorsus infection and unexpected death. Am J Forensic Med Pathol 31:198-9 (2010) doi:10.1097/PAF.0b013e3181dfc98b
- Sandoe JA. Capnocytophaga canimorsus endocarditis. J Med Microbiol 53:245-8 (2004) doi:10.1099/jmm.0.05274-0
- Valtonen M et al. Capnocytophaga canimorsus septicemia: fifth report of a cat-associated infection and five other cases. Eur J Clin Microbiol Infect Dis 14:520-3 (1995) PMID:7588825
